Organism: Methylorubrum extorquens (strain CM4 / NCIMB 13688) (Methylobacterium extorquens)

Sub-pathway: L-leucine from 3-methyl-2-oxobutanoate
Step 2 of 4: 3-isopropylmalate dehydratase large subunit, gene leuC (Mchl_4757), UniProt B7KRK4, EC 4.2.1.33
  (2R,3S)-3-isopropylmalate = (2S)-2-isopropylmalate [RHEA:32287]
  Cofactors: [4Fe-4S] cluster
  Evidence for the pathway: by sequence model
Step 2 of 4: 3-isopropylmalate dehydratase small subunit, gene leuD (Mchl_0340), UniProt B7KZ04, EC 4.2.1.33
  (2R,3S)-3-isopropylmalate = (2S)-2-isopropylmalate [RHEA:32287]
  Evidence for the pathway: by sequence model

Pathway: L-leucine biosynthesis (amino-acid biosynthesis) in Methylorubrum extorquens (strain CM4 / NCIMB 13688) (Methylobacterium extorquens).
